HTH-type transcriptional regulator, glycine betaine synthesis regulator
KEGG ortholog K22109
Symbol: gbsR

Genes in model organisms
- Bacillus subtilis subsp. subtilis 168: yuaC
